AT4G01730, DHHC-type zinc finger protein (Arabidopsis thaliana)

Lipid-related gene in the LIPID MAPS Proteome Database (LMP011146). Gene ID 826911. UniProt Q9M115.

Synonyms: T15B16.11; T15B16_11
Alternate names: DHHC-type zinc finger protein
EC Number: 2.3.1.225
Catalytic Activity: Palmitoyl-CoA + [protein]-L-cysteine = [protein]-S-palmitoyl-L-cysteine + CoA.
Function: S-acyltransferase involved in protein lipid modification. {ECO:0000269 PubMed:22968831, ECO:0000269 Ref.3}.
Similarity: Belongs to the DHHC palmitoyltransferase family. {ECO:0000305}.
Similarity: Contains 1 DHHC-type zinc finger. {ECO:0000255 PROSITE-ProRule:PRU00067}.
Subcellular Location: Endoplasmic reticulum membrane {ECO:0000305}; Multi-pass membrane protein {ECO:0000305}. Cytoplasmic vesicle membrane {ECO:0000305}; Multi-pass membrane protein {ECO:0000305}.
GO function: protein-cysteine S-palmitoyltransferase activity (IEA); zinc ion binding (IEA)
GO component: cytoplasmic vesicle (IEA); endoplasmic reticulum (IEA); integral component of membrane (IEA)
Domains: Zinc finger, DHHC-type, palmitoyltransferase